Glycerol degradation in Listeria innocua serovar 6a (strain ATCC BAA-680 / CLIP 11262)

Class: Polyol metabolism

Member: PTS-dependent dihydroxyacetone kinase 1, dihydroxyacetone-binding subunit DhaK, gene dhaK-1 (lin2843), UniProt Q927E6, EC 2.7.1.121
  dihydroxyacetone + phosphoenolpyruvate = dihydroxyacetone phosphate + pyruvate [RHEA:18381]
  Location: Cytoplasm
  Function: Dihydroxyacetone binding subunit of the dihydroxyacetone kinase, which is responsible for the phosphoenolpyruvate (PEP)-dependent phosphorylation of dihydroxyacetone via a phosphoryl group transfer from DhaL-ATP.
  Evidence for the pathway: curator inference
Member: PTS-dependent dihydroxyacetone kinase 2, dihydroxyacetone-binding subunit DhaK, gene dhaK-2 (lin0366), UniProt Q92EU2, EC 2.7.1.121
  dihydroxyacetone + phosphoenolpyruvate = dihydroxyacetone phosphate + pyruvate [RHEA:18381] PMID:22773791
  Location: Cytoplasm
  Evidence for the pathway: curator inference
Member: PEP-dependent dihydroxyacetone kinase 1, ADP-binding subunit DhaL, gene dhaL-1 (lin2844), UniProt Q927E5, EC 2.7.1.121
  dihydroxyacetone + phosphoenolpyruvate = dihydroxyacetone phosphate + pyruvate [RHEA:18381]
  Cofactors: Mg(2+)
  Location: Cytoplasm
  Evidence for the pathway: curator inference
Member: PEP-dependent dihydroxyacetone kinase 2, ADP-binding subunit DhaL, gene dhaL-2 (lin0365), UniProt Q92EU3, EC 2.7.1.121
  dihydroxyacetone + phosphoenolpyruvate = dihydroxyacetone phosphate + pyruvate [RHEA:18381] PMID:22773791
  Cofactors: Mg(2+)
  Location: Cytoplasm
  Function: ADP-binding subunit of the dihydroxyacetone kinase, which is responsible for the phosphoenolpyruvate (PEP)-dependent phosphorylation of dihydroxyacetone. DhaL-ADP is converted to DhaL-ATP via a phosphoryl group transfer from DhaM and transmits it to dihydroxyacetone binds to DhaK.
  Evidence for the pathway: curator inference
Member: Triosephosphate isomerase 2, gene tpi-2 (lin0364), UniProt Q92EU4, EC 5.3.1.1
  D-glyceraldehyde 3-phosphate = dihydroxyacetone phosphate [RHEA:18585] PMID:22773791
  Location: Cytoplasm
  Function: Involved in the glycerol metabolism. Catalyzes stereospecifically the conversion of dihydroxyacetone phosphate (DHAP) to D-glyceraldehyde-3-phosphate (G3P).
  Evidence for the pathway: curator inference (PMID:22773791)
